Organism: Mammalia
Source: CORUM
Cell line: primary hippocampal neurons from embryonic day 18 Wistar rats;
Purification: anti bait coimmunoprecipitation; pull down
Reference: PMID 24418105

Subunits (2):
- Cacng8: Voltage-dependent calcium channel gamma-8 subunit
- PPP3CA: Serine/threonine-protein phosphatase 2B catalytic subunit alpha isoform

Complex: Calcineurin (subunit CnA) -Cacng8 complex
Transmembrane alpha-amino-3-hydroxy-5-methyl-4-isoxazole propionate (AMPA) receptor regulatory proteins (TARPs) are auxiliary subunits that regulate AMPA receptor trafficking to the plasma membrane and localization to postsynaptic sites. The classical TARP family consists of four members: stargazin/gamma-2, gamma-3, gamma-4 and gamma-8. The TARP gamma-8 isoform, which is highly expressed in the hippocampus, has a unique, long C-terminal domain with five distinct regions: two glycine-rich regions, a serine/arginine-rich region, a proline/alanine (P/A) rich region, and a PSD-95/Dlg/ZO-1 (PDZ) binding motif. Calcineurin/PP2B interacts with TARP gamma-8 in a Ca2+-dependent manner and co-localizes with TARP gamma-8 in rat primary hippocampal neurons. The long C-terminal tail of TARP gamma-8 is essential for association with calcineurin/PP2B.
Synonyms: Calcineurin (subunit CnA) -TARP gamma-8 complex
Functions: receptor activity; receptor binding; transmembrane transport; calcium channel activity
